Salmonella enterica serotype O:9 O antigen biosynthesis

Organisms with evidence: Salmonella enterica subsp. enterica serovar Typhimurium, Sinorhizobium meliloti 1021
Source: MetaCyc
The source copy stores no step order; order and directions below are inferred from shared metabolites.

Steps:
1. UDP-α-D-galactose + di-trans,octa-cis-undecaprenyl phosphate => α-D-galactosyl-diphosphoundecaprenol + UMP (EC 2.7.8.6; 2.7.8.6-RXN)
   enzyme: undecaprenyl-phosphate galactose phosphotransferase [Salmonella enterica], encoded by rfbP (STM2082)
   enzyme: undecaprenyl-phosphate galactose phosphotransferase [Sinorhizobium meliloti], encoded by exoY (RB1069); located in inner membrane (sensu Gram-negative Bacteria)
2. dTDP-β-L-rhamnose + α-D-galactosyl-diphosphoundecaprenol => α-L-Rha-(1→3)-α-D-Gal-PP-Und + dTDP + H+ (EC 2.4.1.377; RXN-21844)
   enzyme: dTDP-Rha:alpha-D-Gal-diphosphoundecaprenol alpha-1,3-rhamnosyltransferase, gene not recorded
3. GDP-α-D-mannose + α-L-Rha-(1→3)-α-D-Gal-PP-Und => α-D-mannopyranosyl-(1→4)-α-L-rhamnopyranosyl-(1→3)-β-D-galactopyranosyl-diphospholipid + GDP + H+ (EC 2.4.1.378; RXN-21843)
   enzyme: GDP-mannose:alpha-L-Rha-(1,3)-alpha-D-Gal-PP-Und alpha-mannosyltransferase, gene not recorded
4. CDP-α-tyvelose + α-D-mannopyranosyl-(1→4)-α-L-rhamnopyranosyl-(1→3)-β-D-galactopyranosyl-diphospholipid => alpha-D-Tyv-(1->3)-alpha-D-Man-(1->4)-alpha-L-Rha-(1->3)-alpha-D-Gal-PP-Und + CDP + H+ (EC 2.4.1.60; RXN-21851)
   enzyme: tyvelosyltransferase, gene not recorded
5. alpha-D-Tyv-(1->3)-alpha-D-Man-(1->4)-alpha-L-Rha-(1->3)-alpha-D-Gal-PP-Und + H+ [out] => alpha-D-Tyv-(1->3)-alpha-D-Man-(1->4)-alpha-L-Rha-(1->3)-alpha-D-Gal-PP-Und [out] + H+ (TRANS-RXN-433)
   enzyme: Salmonella group D O antigen floppase, gene not recorded
6. 2 alpha-D-Tyv-(1->3)-alpha-D-Man-(1->4)-alpha-L-Rha-(1->3)-alpha-D-Gal-PP-Und => Salmonella enterica serotype O:9 O antigen + di-trans,octa-cis-undecaprenyl diphosphate + H+ (EC 2.4.99.-; RXN-22033)
   enzyme: Salmonella O:9 antigen polymerase, gene not recorded
   follows step 4

Genes (2): rfbP, exoY

Identifier: PWY-8195
Synonyms: group D1 Salmonella O antigen biosynthesis
Pathway class: O-Antigen Biosynthesis
Expected taxonomic range: Bacteria
Key reactions: CDP-paratose 2-epimerase
